Reaction: diphosphate [side 1] = diphosphate [side 2]
Mass and charge balanced. Transport between compartments.

The same reaction in each source database:
- BiGG: Diphosphate [model boundary] = Diphosphate [extracellular]
- BiGG: Diphosphate [periplasm] = Diphosphate [extracellular]
- BiGG: Diphosphate [cytosol] = H+ [chloroplast] + Diphosphate [chloroplast]
- BiGG: Diphosphate [mitochondrion] = Diphosphate [cytosol]
- BiGG: Diphosphate [endoplasmic reticulum] = Diphosphate [cytosol]
- BiGG: Diphosphate [u] = Diphosphate [chloroplast]
- BiGG: Diphosphate [peroxisome] = Diphosphate [cytosol]
- BiGG: Diphosphate [nucleus] = Diphosphate [cytosol]
- ModelSEED: PPi [outside] = PPi [inside]
- ModelSEED: PPi [inside] = PPi [outside]
- VMH: Diphosphate [cytosol] => Diphosphate [extracellular]
- VMH: Diphosphate [cytosol] => Diphosphate [periplasm]
- VMH: Diphosphate [extracellular] => Diphosphate [periplasm]
- VMH: Diphosphate [cytosol] => Diphosphate [mitochondrion]
- VMH: Diphosphate [cytosol] => Diphosphate [endoplasmic reticulum]
- VMH: Diphosphate [cytosol] => Diphosphate [peroxisome]
- VMH: Diphosphate [cytosol] => Diphosphate [nucleus]

Names: Diphosphate exchange; Diphosphate transporter periplasm; PPI chloroplast transport; Diphopshate transporter, mitochondrial; Diphosphate transporter, endoplasmic reticulum; Diphosphate transport via diffusion, thylakoid lumen; Diphosphate transporter, peroxisome; Transport reaction; TRANS-RXNBWI-115391.ce; PPI transport; diphosphate transport; diphosphate transport (extracellular to periplasm); PPItex; TRANS-RXNBWI-115401.cm.maizeexp.PPI_PPI; R_TCP26; R_TCX10

Source identifiers: BiGG EX_ppi_e, BiGG PPItex_1, BiGG PPIth, BiGG PPItm, BiGG PPItr, BiGG PPItu, BiGG PPItx, BiGG r1459, ModelSEED rxn29733, ModelSEED rxn30298, ModelSEED rxn31156, ModelSEED rxn31181, ModelSEED rxn31195, VMH PPIte, VMH PPItepp, VMH PPItex, VMH PPItm, VMH PPItr, VMH PPItx, VMH r1459
MetaNetX MNXR103112
